Category: Respiratory Tract Diseases
Organism: Homo sapiens
Source: DisGeNet, disease

Members (6):
- ACE, ALB, DAPK1, IFNG, PEPD, TNF